EC 1.4.3.23: 7-chloro-L-tryptophan oxidase (BRENDA)
Reaction: 7-chloro-L-tryptophan + O2 = 2-imino-3-(7-chloroindol-3-yl)propanoate + H2O2
Class: Oxidoreductases > Acting on the CH-NH2 group of donors > With oxygen as acceptor
Synonyms: RebO
MetaCyc pathways: K-252 biosynthesis; rebeccamycin biosynthesis; staurosporine biosynthesis; violacein biosynthesis
BRENDA pathways: violacein biosynthesis

Protein:
- Lentzea aerocolonigenes [Spolitak 2015]
- rebO (Q8KHS0); Lentzea aerocolonigenes [Howard-Jones 2005]
- rebO (Q8KHS0) (ATCC 39243); Lentzea aerocolonigenes [Nishizawa 2005]

Natural substrates and products:
- 7-chloro-L-tryptophan + O2 -> 2-imino-3-(7-chloroindol-3-yl)propanoate + H2O2; Lentzea aerocolonigenes [Spolitak 2015]
- 7-chloro-L-tryptophan + O2 -> 2-imino-3-(7-chloroindol-3-yl)propanoate + H2O2 (rebeccamycin biosynthetic pathway); Lentzea aerocolonigenes [Howard-Jones 2005, Nishizawa 2005]
- L-tryptophan + O2 -> 2-imino-3-(indol-3-yl)propanoate + H2O2; Lentzea aerocolonigenes [Spolitak 2015]

Substrates and products:
- L-tryptophanamide and N-acetyl-tryptophan are not accepted as substrates by RebO; Lentzea aerocolonigenes [Nishizawa 2005]
- 1-methyl-L-tryptophan + O2 -> ?; Lentzea aerocolonigenes [Nishizawa 2005]
- 5-fluoro-L-tryptophan + O2 -> ?; Lentzea aerocolonigenes [Nishizawa 2005]
- 5-methyl-DL-tryptophan + O2 -> ?; Lentzea aerocolonigenes [Nishizawa 2005]
- 7-chloro-L-tryptophan + O2 -> 2-imino-3-(7-chloroindol-3-yl)propanoate + H2O2; Lentzea aerocolonigenes [Howard-Jones 2005]
- 7-chloro-L-tryptophan + O2 -> 2-imino-3-(7-chloroindol-3-yl)propanoate + H2O2 (RebO is specific for the L-Trp enantiomer. 7-chloro-L-Trp is the preferred substrate); Lentzea aerocolonigenes [Nishizawa 2005]
- L-Trp + O2 -> ?; Lentzea aerocolonigenes [Nishizawa 2005]

Cofactors:
- FAD; Lentzea aerocolonigenes [Spolitak 2015]
- FAD (contains noncovalently bound flavin of 0.58 mol per mol of protein. RebO protein that is overexpressed without supplementation of FAD in Escherichia coli BL21(DE3) contains less than 0.5 mol of noncovalently bound flavin per mol of enzyme); Lentzea aerocolonigenes [Nishizawa 2005]
- FAD (noncovalently bound, FAD occupancy at 70%); Lentzea aerocolonigenes [Howard-Jones 2005]

KM:
- 0.088 mM for 7-chloro-L-tryptophan (pH 7.8, 30°C); Lentzea aerocolonigenes [Nishizawa 2005]
- 1.43 mM for 1-methyl-L-tryptophan (pH 7.8, 30°C); Lentzea aerocolonigenes [Nishizawa 2005]
- 1.53 mM for L-Trp (pH 7.8, 30°C); Lentzea aerocolonigenes [Nishizawa 2005]
- 1.84 mM for 5-fluoro-L-tryptophan (pH 7.8, 30°C); Lentzea aerocolonigenes [Nishizawa 2005]

kcat:
- 0.0255 s-1 for 1-methyl-L-tryptophan (pH 7.8, 30°C); Lentzea aerocolonigenes [Nishizawa 2005]
- 0.202 s-1 for L-Trp (pH 7.8, 30°C); Lentzea aerocolonigenes [Nishizawa 2005]
- 0.239 s-1 for 5-fluoro-L-tryptophan (pH 7.8, 30°C); Lentzea aerocolonigenes [Nishizawa 2005]
- 0.664 s-1 for 7-chloro-L-tryptophan (pH 7.8, 30°C); Lentzea aerocolonigenes [Nishizawa 2005]

kcat/KM:
- 0.0178 mM-1 s-1 for 1-methyl-L-tryptophan (pH 7.8, 30°C); Lentzea aerocolonigenes [Nishizawa 2005]
- 0.13 mM-1 s-1 for 5-fluoro-L-tryptophan (pH 7.8, 30°C); Lentzea aerocolonigenes [Nishizawa 2005]
- 0.132 mM-1 s-1 for L-Trp (pH 7.8, 30°C); Lentzea aerocolonigenes [Nishizawa 2005]
- 7.55 mM-1 s-1 for 7-chloro-L-tryptophan (pH 7.8, 30°C); Lentzea aerocolonigenes [Nishizawa 2005]

Subunits:
- x * 56000, SDS-PAGE; Lentzea aerocolonigenes [Howard-Jones 2005, Spolitak 2015]
- dimer (2 * 53412, calculated from sequence); Lentzea aerocolonigenes [Nishizawa 2005]

Molecular weight:
- 110000 Da (gel filtration); Lentzea aerocolonigenes [Nishizawa 2005]
- 53412 Da (2 * 53412, calculated from sequence); Lentzea aerocolonigenes [Nishizawa 2005]
- 56000 Da (x * 56000, SDS-PAGE); Lentzea aerocolonigenes [Howard-Jones 2005]

Cloning:
- expressed in Escherichia coli C41 cells; Lentzea aerocolonigenes [Spolitak 2015]
- expression in Escherichia coli; Lentzea aerocolonigenes [Nishizawa 2005]
- expression of N-His6-tagged RebO in Escherichia coli; Lentzea aerocolonigenes [Howard-Jones 2005]

Purification:
- Ni-NTA agarose column chromatography; Lentzea aerocolonigenes [Spolitak 2015]

Names used:
- RebO; Lentzea aerocolonigenes [Howard-Jones 2005, Nishizawa 2005, Spolitak 2015]

References:
[Howard-Jones 2005] Howard-Jones, A.R.; Walsh, C.T. Enzymatic generation of the chromopyrrolic acid scaffold of rebeccamycin by the tandem action of RebO and RebD (2005), Biochemistry, 44, 15652-15663.
[Nishizawa 2005] Nishizawa, T.; Aldrich, C.C.; Sherman, D.H. Molecular analysis of the rebeccamycin L-amino acid oxidase from Lechevalieria aerocolonigenes ATCC 39243 (2005), J. Bacteriol., 187, 2084-2092.
[Spolitak 2015] Spolitak, T.; Ballou, D.P. Evidence for catalytic intermediates involved in generating the chromopyrrolic acid scaffold of rebeccamycin by RebO and RebD (2015), Arch. Biochem. Biophys., 573, 111-119 .